A pathway curated in 58 organisms.

Members:
- L-amino-acid oxidase (EC 1.4.3.2, 1.4.3.25), 3 proteins: an L-alpha-amino acid + O2 + H2O = a 2-oxocarboxylate + H2O2 + NH4(+); L-tryptophan + O2 + H2O = indole-3-pyruvate + H2O2 + NH4(+); L-phenylalanine + O2 + H2O = 3-phenylpyruvate + H2O2 + NH4(+); L-tyrosine + O2 + H2O = 3-(4-hydroxyphenyl)pyruvate + H2O2 + NH4(+); L-arginine + O2 + H2O = 5-guanidino-2-oxopentanoate + H2O2 + NH4(+)

Sub-pathway: indole and pyruvate from L-tryptophan
Step 1 of 1:
- Tryptophanase (EC 4.1.99.1), 51 proteins: L-tryptophan + H2O = indole + pyruvate + NH4(+)
- Probable tryptophanase (EC 4.1.99.1), 3 proteins: L-tryptophan + H2O = indole + pyruvate + NH4(+)
- Tryptophanase 1 (EC 4.1.99.1), 1 protein: L-tryptophan + H2O = indole + pyruvate + NH4(+)
- Tryptophanase 2 (EC 4.1.99.1), 1 protein: L-tryptophan + H2O = indole + pyruvate + NH4(+)

Pathway: L-tryptophan degradation via pyruvate pathway (amino-acid degradation).
